Inflammatory Contributors to Huntington’s Disease (HD)
Effects of exercise on neuroinflammation in age-related neurodegenerative disorders. Yiping Su, et al. Eur J Med Res. 2025;30(NA). PMC12482578, F5

Inflammatory Contributors to Huntington’s Disease (HD). An overview of how the mutant huntingtin (mHTT) protein promotes neurodegeneration. It triggers inflammation through multiple pathways, including the activation of microglia and astrocytes, peripheral immune responses, and inflammasome signaling, all converging to create a neurotoxic environment. Table 1 also provides an overview about different NDs and role of inflammation in them
